Pathway figure: Genetic pathway required for growth phase-dependent regulation of RpoS degradation
Paper: The LysR Homolog LrhA Promotes RpoS Degradation by Modulating Activity of the Response Regulator SprE. Katherine E. Gibson, et al. J Bacteriol. 1999 Jan;181(2):563-571. PMC93411, F9

Caption: Genetic pathway required for growth phase-dependent regulation of RpoS degradation. LrhA is the most upstream component and somehow functions to modulate SprE activity. The phosphorylated form of SprE promotes degradation of RpoS by the ClpXP protease, probably in response to nutrient limitation. Then, RpoS, functioning as a sigma factor, is able to recruit RNAP to a subset of stationary-phase-inducible promoters and thereby acts as a global regulatory protein required for the physiological adaptations characteristic of stationary-phase bacteria.
